Curated chemical-gene interactions, Comparative Toxicogenomics Database
Organism: Homo sapiens

The compound results in decreased expression of mRNA:
- CD274, NFKB1, NOD2 (PMID 39084503)

The compound results in decreased expression of protein:
- CD274, NFKB1 (PMID 39084503)

The compound binds to protein:
- CD274 (PMID 39418845)

The compound results in increased expression of mRNA:
- RIGI (PMID 39084503)

The compound results in increased expression of protein:
- STAT1 (PMID 39084503)

Interactions in context:
- [the compound co-treated with cordycepin] results in decreased expression of CD274 mRNA (PMID 39084503)
- the compound promotes the reaction [cordycepin results in decreased expression of CD274 protein] (PMID 39084503)
- the compound promotes the reaction [cordycepin results in increased expression of IFIH1 mRNA] (PMID 39084503)
- [the compound co-treated with cordycepin] results in decreased expression of NFKB1 mRNA (PMID 39084503)
- the compound promotes the reaction [cordycepin results in decreased expression of NFKB1 protein] (PMID 39084503)
- [the compound co-treated with cordycepin] results in decreased expression of NOD2 mRNA (PMID 39084503)
- [cordycepin co-treated with the compound] results in increased expression of RIGI mRNA (PMID 39084503)
- [the compound co-treated with cordycepin] results in decreased expression of RIPK2 mRNA (PMID 39084503)
- [the compound co-treated with cordycepin] results in increased expression of STAT1 mRNA (PMID 39084503)
- the compound promotes the reaction [cordycepin results in increased expression of STAT1 protein] (PMID 39084503)

Effects on cell and tissue processes:
- the compound promotes the reaction [cordycepin results in decreased cell population proliferation], in Brain, Cell Line, Tumor (PMID 39084503)
- the compound results in decreased cellular metabolic process, in Hep G2 Cells (PMID 39418845)
- the compound results in decreased cellular metabolic process, in Jurkat Cells (PMID 39418845)

Compound: immune checkpoint inhibitor BMS-1 (MeSH C000722770)
